NUP50 (Homo sapiens): relations recorded in PhosphoSitePlus

NUP50 has its phosphorylation controlled by CDK1 [PMID 16964243, 17287340, 18669648, 19276368, 19413330, 19664995 and 27 more]; MAPK1 [PMID 16964243, 17287340, 18669648, 19276368, 19413330, 19664995 and 28 more]; MAPK3 [PMID 16964243, 17287340, 18669648, 19276368, 19413330, 19664995 and 28 more].
NUP50 has its state changed by CDK1 [PMID 16964243, 17287340, 17698605, 18669648, 19276368, 19413330 and 29 more].